Pathway figure: The sChok pathway and how it fits into the overall process of teichoic acid assembly ()
Paper: Choline Kinase Emerges as a Promising Drug Target in Gram-Positive Bacteria. Tahl Zimmerman, et al. Front Microbiol. 2019;6:2146. PMC6813931, F4
